Organism: Mus musculus

Receptors in cell-cell communication lists:
Efnb1 (Ephrin-B1): listed by Baccin 2020, ConnectomeDB2025; most lists have ligand and receptor the other way round; membrane ligand; curators' verdict: correct; PMID 22568954, 22660185
Efnb2 (Ephrin-B2): listed by Baccin 2020, ConnectomeDB2025; most lists have ligand and receptor the other way round; membrane ligand; curators' verdict: correct; PMID 22568954, 24348920, 22660185
Efnb3 (Ephrin-B3): listed by Baccin 2020, ConnectomeDB2025; most lists have ligand and receptor the other way round; inferred from the human pair; membrane ligand; curators' verdict: correct; PMID 22568954, 9330863
Efna4 (Ephrin-A4): listed by ConnectomeDB2025; PMID 22568954

Ligand: Ephb4
Protein name: Ephrin type-B receptor 4